aurachin A, aurachin D biosynthetic gene cluster from Stigmatella aurantiaca Sg a15 (MIBiG BGC0001343)

Organism: Stigmatella aurantiaca Sg a15 (NCBI taxon 675526)
Biosynthetic class: PKS
Locus: AM404078.2
Annotation: completeness unknown, quality questionable.

Compounds
- aurachin A: C25H33NO3, 395.2460 Da; SMILES [H][C@@]1(CC2=C(O1)C(C)=N(=O)C1=CC=CC=C21)[C@@](C)(O)CC\C=C(/C)CCC=C(C)C; database ids npatlas:NPA06692, pubchem:6439172
- aurachin D: C25H33NO, 363.2562 Da; SMILES CC(C)=CCC\C(C)=C\CC\C(C)=C\CC1=C(C)NC2=CC=CC=C2C1=O; database ids npatlas:NPA019718, pubchem:6124753

Genes, in cluster order
- orf12 (CCA65701.1): hypothetical protein
- orf11 (CCA65702.1): predicted alpha/beta superfamily hydrolase. predicted role: biosynthetic, additional; domains PF00561, Abhydrolase_6
- auaEII (CCA65703.1): anthranilate-CoA ligase. predicted role: biosynthetic, additional; domain order AMP-binding
- orf10 (CCA65704.1): predicted Rieske-[2Fe-2s]-domain protein
- orf9 (CCA65705.1): predicted ABC transporter ATP-binding protein. predicted role: transport
- orf8 (CCA65706.1): hypothetical protein
- orf7 (CCA65707.1): predicted outer membrane lipoprotein sorting protein
- orf6 (CCA65708.1): predicted ABC-type lipoprotein release transporter, permease component
- orf5 (CCA65709.1): predicted ABC-type transport system
- orf4 (CCA65710.1): predicted transcriptional regulator. predicted role: regulatory
- auaA (CAL48953.1): prenyltransferase
- auaB (CAL48954.1): acyl carrier protein. predicted role: biosynthetic, additional; domain order PP-binding
- auaC (CAL48955.1): beta-ketoacyl-ACP synthase II. predicted role: biosynthetic; domain order PKS_KS(Iterative-KS)
- auaD (CAL48956.1): beta-ketoacyl-CLF synthase II. predicted role: biosynthetic; domain order PKS_KS(Trans-AT-KS)
- auaE (CAL48957.1): anthranilate-CoA-ACP transferase. predicted role: biosynthetic, additional; domain order AMP-binding
- orf1 (CCA65711.1): predicted carboxymethylenebutenolidase. predicted role: biosynthetic, additional; domains Abhydrolase_6
- orf2 (CCA65712.1): hypothetical protein
- orf3 (CCA65713.1): predicted secreted hydrolase

References: PMID 26473393